Organism: Homo sapiens

Steps in order:

(1) Activation
Equation: mTOR -> mTOR_act
Takes place in: cytosol
Where:
  mTOR: any of MTOR
  mTOR_act: any of MTOR
PMID: 17604717, 17097148, 19143635
Followed by: step 6, step 2

(2) Phosphorylation reaction
Equation: 4EBP-1 -> 4EBP-1_p {phosphorylated at 83, phosphorylated at 65, phosphorylated at 70, phosphorylated at 46, phosphorylated at 37}
Takes place in: cytosol
Catalyst: mTOR_act
Where:
  4EBP-1: any of EIF4EBP1
  4EBP-1_p: any of EIF4EBP1
PMID: 15501691, 19143635, 16516475, 19176517, 17097148, 11694634
Followed by: step 3

(3) Dissociation
Equation: eIF4E:4EBP-1_p {form 2} -> 4EBP-1_p {phosphorylated at 83, phosphorylated at 65, phosphorylated at 70, phosphorylated at 46, phosphorylated at 37} + eIF4E
Takes place in: cytosol
Where:
  eIF4E:4EBP-1_p {form 2} = complex of eIF4E, 4EBP-1_p {phosphorylated at 83, phosphorylated at 65, phosphorylated at 70, phosphorylated at 46, phosphorylated at 37}
  eIF4E: any of EIF4E
PMID: 18443631, 17097148, 11694634, 15501691
Followed by: step 4

(4) Binding
Equation: eIF4A:eIF4G + eIF4E -> eIF4F
Takes place in: cytosol
Where:
  eIF4A:eIF4G = complex of eIF4G, eIF4A
  eIF4G: any of EIF4G3, EIF4G1
  eIF4A: any of EIF4A2, EIF4A1
  eIF4F = complex of eIF4A, eIF4E, eIF4G
PMID: 11297505, 18651095, 17097148, 11694634, 15501691
Followed by: step 5

(5) Binding
Equation: eIF4E + mRNA (IGS_0000040) -> eIF4F:cap
Takes place in: cytosol
Where:
  eIF4F:cap = complex of eIF4F, mRNA (IGS_0000040)
PMID: 18443631, 11694634, 11297505

(6) Phosphorylation reaction
Equation: S6K1 -> S6K1_p {phosphorylated at 389}
Takes place in: cytosol
Catalyst: mTOR_act
Where:
  S6K1: any of RPS6KB1
  S6K1_p: any of RPS6KB1
PMID: 19176517, 16516475, 19143635, 18466115
Followed by: step 7

(7) Phosphorylation reaction
Equation: S6RP -> S6RP_p {phosphorylated}
Takes place in: cytosol
Catalyst: S6K1_p {phosphorylated at 389}
Where:
  S6RP: any of RPS6
  S6RP_p: any of RPS6
PMID: 18306429, 17097148, 16516475, 15501691

(8) Gtpase reaction
Equation: GTP -> GDP
Takes place in: cytosol
Catalyst: Rheb
Regulated by: TSC2
Where:
  Rheb: any of RHEB
  TSC2: any of TSC2
PMID: 19176517, 17097148, 19143635, 17604717
Followed by: step 9

(9) Gdp-gtp exchange
Equation: Rheb:GDP -> Rheb:GTP
Takes place in: cytosol
Where:
  Rheb:GDP = complex of GDP, Rheb
  Rheb:GTP = complex of GTP, Rheb
PMID: 19143635
Followed by: step 8

(10) Phosphorylation reaction
Equation: TSC2 -> TSC2_p {phosphorylated at 1462, phosphorylated at 1132, phosphorylated at 1130, phosphorylated at 981, phosphorylated at 939}
Takes place in: cytosol
Catalyst: Akt_p {phosphorylated at 308, phosphorylated at 473} [plasma membrane (extrinsic to internal side of plasma membrane)]
Where:
  TSC2_p: any of TSC2
  Akt_p: any of AKT1, AKT3, AKT2
PMID: 17604717, 17988211, 15780592, 19143635, 18466115

(11) Dephosphorylation
Equation: PIP3 -> PIP2
Takes place in: plasma membrane (intrinsic to internal side of plasmamembrane)
Catalyst: PTEN [cytosol]
Where:
  PIP3 = 1-phosphatidyl-1D-myo-inositol 3,4,5-trisphosphate
  PIP2 = 1-phosphatidyl-1D-myo-inositol 4,5-bisphosphate
  PTEN: any of PTEN
PMID: 18651095, 15653324, 17373657

Participating genes (sub-pathways included) (24): AKT1, AKT2, AKT3, EIF4A1, EIF4A2, EIF4E, EIF4EBP1, EIF4G1, EIF4G3, IGS_0000040, MAPKAP1, MLST8, MTOR, PDPK1, PIK3CA, PIK3CB, PIK3CD, PTEN, RHEB, RICTOR, RPS6, RPS6KB1, TSC1, TSC2

Name of the pathway: AKT(PKB)-mTOR signaling ( Insulin receptor signaling (Mammal) )
INOH (Pathway Commons 12) MI0034437

Contains the pathways:
- AKT(PKB) activation signaling ( Insulin receptor signaling (Mammal) ) (followed by: ; )

PMID: 17988211, 19143635, 18466115